Hyperthyroidism
KEGG disease H01645
Also called: Thyrotoxicosis
Category: Endocrine and metabolic disease

Hyperthyroidism is a pathological disorder characterised by increased thyroid hormone synthesis and secretion from the thyroid gland. The term thyrotoxicosis is not synonymous with hyperthyroidism. Thyrotoxicosis is defined as the clinical syndrome of hypermetabolism resulting from increased thyroid hormone levels, irrespective of the source. The causes of hyperthyroidism include Graves' disease, toxic multinodular goiter, and solitary toxic adenoma. Less common causes of hyperthyroidism include thyrotropin-induced thyrotoxicosis and trophoblastic tumours. The causes of thyrotoxicosis without hyperthyroidism are less common and generally transient. In patients with silent thyroiditis, post-partum thyroiditis, or subacute painful thyroiditis, the destruction of thyrocytes leads to release of preformed hormones into the circulation. Drug-induced thyrotoxicosis has the same pathogenic mechanism as thyroiditis. Exogenous thyrotoxicosis develops after ingestion of excessive amounts of thyroid hormone, and is associated with low serum thyroglobulin concentrations. Patients of hyperthyroidism/thyrotoxicosis usually have fatigue, nervousness or anxiety, weight loss, palpitations, and heat sensitivity. Clinical findings almost always include tachycardia, warm moist skin, the presence of an enlarged thyroid, and a slight tremor. The three options for treating patients with hyperthyroidism are antithyroid drugs (ATDs), radioactive iodine ablation, and surgery. All three therapeutic options would be effective in the treatment of patients with Graves' disease, whereas patients with toxic adenoma or toxic multinodular goiter should have either radioactive iodine therapy or surgery, since these patients rarely go into remission. In patients with toxic nodular goiter, ATDs are generally used to restore euthyroidism before definitive treatment with surgery or radioactive iodine, and infrequently used as long-term treatment when the other two therapies are contraindicated or the patient has a short life expectancy.

## Drugs
* Propylthiouracil
* Methimazole
* Phenobarbital sodium
* Sodium iodide I 131

## Classification
* Human diseases in ICD-11 classification > 05 Endocrine, nutritional or metabolic diseases > Endocrine diseases > Disorders of the thyroid gland or thyroid hormones system > 5A02  Thyrotoxicosis

## Cross-references
* ICD-11: 5A02
* MeSH: D006980 D013971

## References
* De Leo S et al. Hyperthyroidism. Lancet 388:906-918 (2016) doi:10.1016/S0140-6736(16)00278-6
* Cooper DS. Hyperthyroidism. Lancet 362:459-68 (2003) doi:10.1016/S0140-6736(03)14073-1
